Lipid IV(A) biosynthesis in Rhizobium rhizogenes (strain K84 / ATCC BAA-868) (Agrobacterium radiobacter)

Class: Glycolipid biosynthesis

Sub-pathway: lipid IV(A) from (3R)-3-hydroxytetradecanoyl-[acyl-carrier-protein] and UDP-N-acetyl-alpha-D-glucosamine
Step 1 of 6: Acyl-[acyl-carrier-protein]--UDP-N-acetylglucosamine O-acyltransferase, gene lpxA (Arad_2232), UniProt B9JEY0, EC 2.3.1.129
  a (3R)-hydroxyacyl-[ACP] + UDP-N-acetyl-alpha-D-glucosamine = a UDP-3-O-[(3R)-3-hydroxyacyl]-N-acetyl-alpha-D-glucosamine + holo-[ACP] [RHEA:67812]
  Location: Cytoplasm
  Function: Involved in the biosynthesis of lipid A, a phosphorylated glycolipid that anchors the lipopolysaccharide to the outer membrane of the cell.
  Evidence for the pathway: by sequence model
Step 6 of 6: Tetraacyldisaccharide 4'-kinase, gene lpxK (Arad_1092), UniProt B9JA09, EC 2.7.1.130
  a lipid A disaccharide + ATP = a lipid IVA + ADP + H(+) [RHEA:67840]
  Function: Transfers the gamma-phosphate of ATP to the 4'-position of a tetraacyldisaccharide 1-phosphate intermediate (termed DS-1-P) to form tetraacyldisaccharide 1,4'-bis-phosphate (lipid IVA).
  Evidence for the pathway: by sequence model
